fadD8 (Medium/long-chain-fatty-acid--CoA ligase FadD8, O06417), Mycobacterium tuberculosis H37Rv

Lipid metabolism enzyme curated in SwissLipids (SLP:000000978). Curated reactions: 3.

- CoA + hexanoate + ATP => diphosphate + AMP + hexanoyl-CoA [RHEA:43741]
- dodecanoate + ATP + CoA => dodecanoyl-CoA + diphosphate + AMP [RHEA:33624]
- CoA + ATP + hexadecanoate => hexadecanoyl-CoA + diphosphate + AMP [RHEA:30752]